Reaction: Prostaglandin G2 <-> 15-Hydroperoxy-prostaglandin E2 (SABIO-RK)
MetaNetX Reaction: MNXR172026

Homo sapiens: prostaglandin-E synthase (EC 5.3.99.3), PTGES (O14684). Source: Human microsomal prostaglandin E synthase-1: purification, functional characterization, and projection structure determination (PMID 12672824).
  - Prostaglandin G2 => 15-Hydroperoxy-prostaglandin E2; cofactor Reduced glutathione; rate law Michaelis-Menten; recombinant; pH 7.4, 37 °C; concentration(Prostaglandin G2) 1e-05 to 0.0008 M, Km(Prostaglandin G2) 0.00016 ± 3e-05 M, concentration(Reduced glutathione) 0.0025 M, concentration(unknown compound) 0.0002 to 0.002 mg/ml, kcat/Km(Prostaglandin G2) 4.7e+05 M^-1 s^-1, Vmax 0.004167 ± 0.00025 mol s^-1 g^-1, kcat 75 ± 4 s^-1